MNXR171370: reaction in the MetaNetX namespace

Reaction: L-cysteinyl-[protein] + (5Z,8Z,11Z,14Z)-eicosatetraenoyl-CoA = S-(5Z,8Z,11Z,14Z-eicosatetraenoyl)-L-cysteinyl-[protein] + CoA
Not balanced or not checked.
Compounds:
- L-cysteinyl-[protein] (MNXM1089926; rheaG:10131)
- (5Z,8Z,11Z,14Z)-eicosatetraenoyl-CoA (MNXM1104493; chebi:57368), C41H62N7O17P3S, charge -4, SMILES CCCCC/C=C\C/C=C\C/C=C\C/C=C\CCCC(=O)SCCNC(=O)CCNC(=O)[C@H](O)C(C)(C)COP(=O)([O-])OP(=O)([O-])OC[C@H]1O[C@@H](N2C=NC3=C2N=CN=C3N)[C@H](O)[C@@H]1OP(=O)([O-])[O-]
- S-(5Z,8Z,11Z,14Z-eicosatetraenoyl)-L-cysteinyl-[protein] (MNXM1091075; rheaG:15436)
- CoA (MNXM727276; chebi:57287), C21H32N7O16P3S, charge -4, SMILES CC(C)(COP(=O)([O-])OP(=O)([O-])OC[C@H]1O[C@@H](N2C=NC3=C2N=CN=C3N)[C@H](O)[C@@H]1OP(=O)([O-])[O-])[C@@H](O)C(=O)NCCC(=O)NCCS

The same reaction in each source database:
- Rhea 59748: L-cysteinyl-[protein] + (5Z,8Z,11Z,14Z)-eicosatetraenoyl-CoA = S-(5Z,8Z,11Z,14Z-eicosatetraenoyl)-L-cysteinyl-[protein] + CoA
